5-(9Z-octadecenoyloxy)-octadecanoate + H2O = 5-hydroxy-octadecanoate + (9Z)-octadecenoate + H(+)
Rhea reaction RHEA:52100

Left side:
- 5-(9Z-octadecenoyloxy)-octadecanoate [5-[(9Z)-octadecenoyloxy]octadecanoate]: CHEBI:136389; formula C36H67O4, charge -1; SMILES CCCCCCCC/C=C\CCCCCCCC(=O)OC(CCCCCCCCCCCCC)CCCC(=O)[O-]
- H2O [water]: CHEBI:15377; formula H2O, charge 0; SMILES O
Right side:
- 5-hydroxy-octadecanoate [5-hydroxyoctadecanoate]: CHEBI:136370; formula C18H35O3, charge -1; SMILES CCCCCCCCCCCCCC(O)CCCC(=O)[O-]
- (9Z)-octadecenoate [oleate]: CHEBI:30823; formula C18H33O2, charge -1; SMILES CCCCCCCC/C=C\CCCCCCCC(=O)[O-]
- H(+) [hydron]: CHEBI:15378; formula H, charge 1; SMILES [H+]
Reaction SMILES (left to right): CCCCCCCC/C=C\CCCCCCCC(=O)OC(CCCCCCCCCCCCC)CCCC(=O)[O-].[H]O[H]>>CCCCCCCCCCCCCC(O)CCCC(=O)[O-].CCCCCCCC/C=C\CCCCCCCC(=O)[O-].[H+]
Status: approved, chemically balanced.

Enzymes curated in Swiss-Prot (4 proteins, 4 organisms):
- Homo sapiens (Human): ADTRP, Androgen-dependent TFPI-regulating protein (Q96IZ2; physiological direction left-to-right; experimental; PMID:27018888)
- Mesocricetus auratus (Golden hamster): ADTRP, Androgen-dependent TFPI-regulating protein (Q60534; physiological direction left-to-right; by similarity)
- Mus musculus (Mouse): Adtrp, Androgen-dependent TFPI-regulating protein (Q8C138; physiological direction left-to-right; by similarity)
- Rattus norvegicus (Rat): Adtrp, Androgen-dependent TFPI-regulating protein (Q5M828; physiological direction left-to-right; by similarity)

Literature: PMID:27018888
